PPP1R14B (protein phosphatase 1, regulatory (inhibitor) subunit 14B)
Signalling relations curated in SPIKE. Organism: Homo sapiens.

- Interacts with: PPP1CC (IP) [PMID 17022978]; ROCK2 [PMID 17022978]